# ch25hl1.1, cholesterol 25-hydroxylase like 1, tandem duplicate 1 (Danio rerio)

Lipid-related gene in the LIPID MAPS Proteome Database (LMP011602). Gene ID 336673. UniProt Q567X1.

Synonyms: Ch25h; fa92a08; wu:fa92a08; zgc:110696; si:dkey-24l11.8
Alternate names: cholesterol 25-hydroxylase-like protein 1, member 1; cholesterol 25-hydroxylase like 1, member 1
EC Number: 1.14.99.-
Cofactor: Name=Fe cation; Xref=ChEBI:CHEBI:24875; Evidence={ECO:0000250};
Function: May catalyze the formation of 25-hydroxycholesterol from cholesterol. {ECO:0000250}.
Similarity: Belongs to the sterol desaturase family. {ECO:0000305}.
Subcellular Location: Endoplasmic reticulum membrane {ECO:0000250}; Multi-pass membrane protein {ECO:0000250}.
KEGG pathways: Primary bile acid biosynthesis
Reactome pathways: Bile acid and bile salt metabolism; Synthesis of bile acids and bile salts
GO function: iron ion binding (IEA); monooxygenase activity (IEA)
GO process: fatty acid biosynthetic process (IEA); sterol biosynthetic process (IEA)
GO component: endoplasmic reticulum (IEA); integral component of membrane (IEA)
Domains: Fatty_acid_hydroxylase